Organism: Francisella tularensis subsp. novicida (strain ATCC 15482 / CCUG 33449 / U112)

Member: Bifunctional protein FolD, gene folD (FTN_0417), UniProt A0Q505, EC 1.5.1.5, 3.5.4.9
  (6R)-5,10-methylene-5,6,7,8-tetrahydrofolate + NADP(+) = (6R)-5,10-methenyltetrahydrofolate + NADPH [RHEA:22812]
  (6R)-5,10-methenyltetrahydrofolate + H2O = (6R)-10-formyltetrahydrofolate + H(+) [RHEA:23700]
  Evidence for the pathway: by sequence model
Member: Serine hydroxymethyltransferase, gene glyA (FTN_1259), UniProt A0Q7C5, EC 2.1.2.1
  (6R)-5,10-methylene-5,6,7,8-tetrahydrofolate + glycine + H2O = (6S)-5,6,7,8-tetrahydrofolate + L-serine [RHEA:15481]
  Cofactors: pyridoxal 5'-phosphate
  Location: Cytoplasm
  Function: Catalyzes the reversible interconversion of serine and glycine with tetrahydrofolate (THF) serving as the one-carbon carrier. This reaction serves as the major source of one-carbon groups required for the biosynthesis of purines, thymidylate, methionine, and other important biomolecules. Also exhibits THF-independent aldolase activity toward beta-hydroxyamino acids, producing glycine and aldehydes, via a retro-aldol mechanism.
  Evidence for the pathway: by sequence model

Pathway: tetrahydrofolate interconversion (one-carbon metabolism) in Francisella tularensis subsp. novicida (strain ATCC 15482 / CCUG 33449 / U112).
